Possible Homo sapiens genes, matched automatically to the figure's text: MAP2K2, MAPK3, MAP2K1, PRKCZ, NFKB1, PRKD3, RAF1, ARAF, SPINK5, PRKCQ, NR2C2, MAPK1, PRKCD, PRKCG, PRKCI, PRKCB, SYK, PRKCA, BRAF, PRKCH, PRKCE

Caption: Model for signaling in neutrophils to induce NETosis after Entamoeba histolytica engagement. In human neutrophils, phorbol 12-myristate 13-acetate (PMA) can directly activate (dashed arrows) protein kinase C (PKC), which in turn leads to activation of the Raf/MEK/ERK pathway. These kinases finally promote NETs formation. PKC is also required for NADPH-oxidase activation to form reactive oxygen species, which are required for NETs formation after PMA stimulation. In contrast, E. histolytica trophozoites are recognized by neutrophils via a, yet unknown, receptor, which connects to the Raf/MEK/ERK pathway. Also the nuclear factor kappa B (NF-κB) is activated to promote NETs formation. The antibody receptor FcγRIIIb also induces NETs formation via spleen tyrosine kinase (Syk) and transforming growth factor-β-activated kinase 1 (TAK1), which connects to MEK (Alemán et al., ). Other signaling molecules (not shown), such as phosphatidylinositol 3-kinase (PI3K), and p38 MAP kinase are not involved in E. histolytica signaling to NETs formation.
Paper: Entamoeba histolytica Induce Signaling via Raf/MEK/ERK for Neutrophil Extracellular Trap (NET) Formation. Zayda Fonseca, et al. Front Cell Infect Microbiol. 2018;8:226. PMC6039748, Figure 14
Pathway figure: NETosis after Entamoeba histolytica engagement
